heat shock protein family A (Hsp70) member 1A
Class: protein
Family: Heat shock proteins
Genes: human HSPA1A; mouse Hspa1a; rat Hspa1b

Ligands:
XL888 (inhibitor, binding; pIC50 7.6; human; PMID 22877636)